# N-acetyl-D-galactosamine-4-sulfate 4-sulfohydrolase
KEGG reaction R07823

[Equation]
G12336 + H2O <=> G13043 + Sulfate

[Compounds]
  H2O (C00001, H2O)
  Sulfate (C00059, H2SO4)

[Pathways]
  Glycosaminoglycan degradation (map00531)
  Metabolic pathways (map01100)

[Modules]
  Dermatan sulfate degradation (M00076)
  Chondroitin sulfate degradation (M00077)

[Enzymes]
  N-acetylgalactosamine-4-sulfatase (EC 3.1.6.12)

[Orthologs]
  arylsulfatase B (ARSB, K01135): human ARSB
